Nucleotide metabolism in Corynebacterium striatum
Subsystem of iCstr1197FB23 (BioModels MODEL2304270003), a genome-scale metabolic model of Corynebacterium striatum. It holds 68 reactions and 52 genes.

1. Adenylate kinase (ADK1), EC 2.7.4.3
   AMP + ATP <=> 2 ADP  (default)
   Genes: I6J27_00235

2. Cytidylate kinase (CMP) (CYTK1), EC 2.7.4.14, 2.7.4.25
   ATP + CMP <=> ADP + CDP  (default)
   Genes: I6J27_09255

3. Nucleoside-diphosphate kinase (ATP:CDP) (NDPK3), EC 2.7.4.6
   ATP + CDP <=> ADP + CTP  (default)
   Genes: I6J27_06250

4. Nucleoside-triphosphatase (CTP) (NTP5), EC 3.6.1.15, 3.6.1.5
   CTP + H2O => CDP + H+ + Phosphate  (default)
   Genes: I6J27_12565 or I6J27_05600

5. Ribonucleoside-diphosphate reductase (CDP) (RNDR3), EC 1.17.4.1
   CDP + Reduced thioredoxin => DCDP + H2O + Oxidized thioredoxin  (default)
   Genes: I6J27_03315 or I6J27_03920 or I6J27_05520 or I6J27_06155 or (I6J27_05525 and I6J27_05535) or (I6J27_05525 and I6J27_06145)

6. Cytidylate kinase (dCMP) (CYTK2), EC 2.7.4.13, 2.7.4.14, 2.7.4.25
   ATP + DCMP <=> ADP + DCDP  (default)
   Genes: I6J27_09255

7. Nucleoside-diphosphate kinase (ATP:dCDP) (NDPK7), EC 2.7.4.6
   ATP + DCDP <=> ADP + DCTP  (default)
   Genes: I6J27_06250

8. DCTP deaminase (DCTPD), EC 3.5.4.13
   DCTP + H2O + H+ => DUTP + Ammonium  (default)
   Genes: I6J27_04460

9. DUTP diphosphatase (DUTPDP), EC 3.6.1.-, 3.6.1.23, 3.6.1.9
   DUTP + H2O => DUMP + H+ + Diphosphate  (default)
   Genes: I6J27_08610 or I6J27_11520

10. 5'-nucleotidase (dUMP) (NTD1), EC 3.1.3.5, 3.1.3.89
   DUMP + H2O => Deoxyuridine + Phosphate  (default)
   Genes: I6J27_03130

11. Thymidylate synthase (TMDS), EC 2.1.1.45
   DUMP + 5,10-Methylenetetrahydrofolate => 7,8-Dihydrofolate + DTMP  (default)
   Genes: I6J27_12110

12. DTMP kinase (DTMPK), EC 2.7.4.12, 2.7.4.13, 2.7.4.9
   ATP + DTMP <=> ADP + DTDP  (default)
   Genes: I6J27_12615

13. Nucleoside-diphosphate kinase (ATP:dTDP) (NDPK4), EC 2.7.4.6
   ATP + DTDP <=> ADP + DTTP  (default)
   Genes: I6J27_06250

14. Nucleoside triphosphate pyrophosphorylase (dttp) (NTPP7), EC 3.6.1.19, 3.6.1.9
   DTTP + H2O => DTMP + H+ + Diphosphate  (default)
   Genes: I6J27_11520 or I6J27_13260

15. 5'-nucleotidase (dTMP) (NTD5), EC 3.1.3.35, 3.1.3.5, 3.1.3.89
   DTMP + H2O => Phosphate + Thymidine  (default)
   Genes: I6J27_03130

16. Thymidylate synthase (FAD dependent) (TMDS3), EC 2.1.1.148
   DUMP + H+ + 5,10-Methylenetetrahydrofolate + Nicotinamide adenine dinucleotide phosphate - reduced => DTMP + Nicotinamide adenine dinucleotide phosphate + 5,6,7,8-Tetrahydrofolate  (default)
   Genes: I6J27_08120

17. Nucleoside-diphosphate kinase (ATP:dUDP) (NDPK6), EC 2.7.4.6
   ATP + DUDP <=> ADP + DUTP  (default)
   Genes: I6J27_06250

18. Nucleoside triphosphate pyrophosphorylase (dctp) (NTPP3), EC 3.6.1.12, 3.6.1.65, 3.6.1.9
   DCTP + H2O => DCMP + H+ + Diphosphate  (default)
   Genes: I6J27_10070 or I6J27_11520

19. Nucleoside triphosphate pyrophosphorylase (ctp) (NTPP4), EC 3.6.1.65, 3.6.1.8, 3.6.1.9
   CTP + H2O => CMP + H+ + Diphosphate  (default)
   Genes: I6J27_10070 or I6J27_11520

20. Ribonucleoside triphosphate reductase  CTP (RNTR3), EC 1.17.4.2
   CTP + Reduced thioredoxin => DCTP + H2O + Oxidized thioredoxin  (default)
   Genes: I6J27_00475 or I6J27_05520

21. Deoxyguanylate kinase (dGMP:ATP) (DGK1), EC 2.7.4.12, 2.7.4.13, 2.7.4.8
   ATP + DGMP <=> ADP + DGDP  (default)
   Genes: I6J27_09950

22. Nucleoside-diphosphate kinase (ATP:dGDP) (NDPK5), EC 2.7.4.6
   ATP + DGDP <=> ADP + DGTP  (default)
   Genes: I6J27_06250

23. Nucleoside triphosphate tripolyhydrolase (NTPTP1), EC 3.1.5.1
   DGTP + H2O => Deoxyguanosine + Inorganic triphosphate  (default)
   Genes: I6J27_06715

24. Inosine hydrolase (INSH), EC 3.2.2.1, 3.2.2.2, 3.2.2.8
   H2O + Inosine => Hypoxanthine + D-Ribose  (default)
   Genes: I6J27_09735

25. Hypoxanthine phosphoribosyltransferase (Hypoxanthine) (HXPRT), EC 2.4.2.8
   Hypoxanthine + 5-Phospho-alpha-D-ribose 1-diphosphate => IMP + Diphosphate  (default)
   Genes: I6J27_02685 or I6J27_04925

26. Adenylosuccinate synthase (ADSS), EC 6.3.4.4
   L-Aspartate + GTP + IMP => N6-(1,2-Dicarboxyethyl)-AMP + GDP + 2 H+ + Phosphate  (default)
   Genes: I6J27_04685

27. Adenylsuccinate lyase (ADSL1r), EC 4.3.2.2
   N6-(1,2-Dicarboxyethyl)-AMP <=> AMP + Fumarate  (default)
   Genes: I6J27_05185

28. IMP dehydrogenase (IMPD), EC 1.1.1.205
   H2O + IMP + Nicotinamide adenine dinucleotide => H+ + Nicotinamide adenine dinucleotide - reduced + Xanthosine 5'-phosphate  (default)
   Genes: I6J27_10265 or (I6J27_13765 and I6J27_13770)

29. GMP synthase (GMPS), EC 6.3.5.2
   ATP + Ammonium + Xanthosine 5'-phosphate => AMP + GMP + 2 H+ + Diphosphate  (default)
   Genes: I6J27_02820

30. Guanylate kinase (GMP:ATP) (GK1), EC 2.7.4.8
   ATP + GMP <=> ADP + GDP  (default)
   Genes: I6J27_09950

31. 5'-nucleotidase (GMP) (NTD9), EC 3.1.3.5
   GMP + H2O => Guanosine + Phosphate  (default)
   Genes: I6J27_06895

32. Ribosylpyrimidine nucleosidase (GNNUC), EC 3.2.2.1, 3.2.2.8
   Guanosine + H2O => Guanine + D-Ribose  (default)
   Genes: I6J27_09735

33. Guanine deaminase (GUAD), EC 3.5.4.3
   Guanine + H2O + H+ => Ammonium + Xanthine  (default)

34. Xanthine phosphoribosyltransferase (XPPT), EC 2.4.2.22, 2.4.2.8
   5-Phospho-alpha-D-ribose 1-diphosphate + Xanthine => Diphosphate + Xanthosine 5'-phosphate  (default)
   Genes: I6J27_02685 or I6J27_04925

35. GMP synthase (GMPS2), EC 6.3.5.2
   ATP + L-Glutamine + H2O + Xanthosine 5'-phosphate => AMP + L-Glutamate + GMP + 2 H+ + Diphosphate  (default)
   Genes: I6J27_13750 or I6J27_02820

36. Guanine phosphoribosyltransferase (GUAPRT), EC 2.4.2.22, 2.4.2.7, 2.4.2.8
   Guanine + 5-Phospho-alpha-D-ribose 1-diphosphate => GMP + Diphosphate  (default)
   Genes: I6J27_02685 or I6J27_04925

37. Nucleoside-diphosphate kinase (ATP:GDP) (NDPK1), EC 2.7.4.6
   ATP + GDP <=> ADP + GTP  (default)
   Genes: I6J27_06250

38. Nucleoside-diphosphate kinase (ATP:UDP) (NDPK2), EC 2.7.4.6
   ATP + UDP <=> ADP + UTP  (default)
   Genes: I6J27_06250

39. CTP synthase  NH3 (CTPS1), EC 6.3.4.2
   ATP + Ammonium + UTP => ADP + CTP + 2 H+ + Phosphate  (default)
   Genes: I6J27_07040

40. CTP synthase (glutamine) (CTPS2), EC 6.3.4.2
   ATP + L-Glutamine + H2O + UTP => ADP + CTP + L-Glutamate + 2 H+ + Phosphate  (default)
   Genes: I6J27_07040

41. Nucleoside triphosphate pyrophosphorylase (utp) (NTPP8), EC 3.6.1.8, 3.6.1.9
   H2O + UTP => H+ + Diphosphate + UMP  (default)
   Genes: I6J27_11520 or I6J27_13260

42. 5'-nucleotidase (UMP) (NTD2), EC 3.1.3.5
   H2O + UMP => Phosphate + Uridine  (default)
   Genes: I6J27_03130 or I6J27_06895

43. Uridine hydrolase (URIH), EC 3.2.2.3
   H2O + Uridine => D-Ribose + Uracil  (default)
   Genes: I6J27_08075

44. Uracil phosphoribosyltransferase (UPPRT), EC 2.4.2.9
   5-Phospho-alpha-D-ribose 1-diphosphate + Uracil => Diphosphate + UMP  (default)
   Genes: I6J27_09985 or I6J27_13355

45. UMP kinase (UMPK), EC 2.7.4.14, 2.7.4.22, 2.7.4.4
   ATP + UMP <=> ADP + UDP  (default)
   Genes: I6J27_07895 and I6J27_09255

46. Ribonucleoside triphosphate reductase  UTP (RNTR4), EC 1.17.4.2
   Reduced thioredoxin + UTP => DUTP + H2O + Oxidized thioredoxin  (default)
   Genes: I6J27_00475 or I6J27_05520

47. 5'-nucleotidase (CMP) (NTD4), EC 3.1.3.5, 3.1.3.91
   CMP + H2O => Cytidine + Phosphate  (default)
   Genes: I6J27_06895

48. Cytidine hydrolase (CYTDH), EC 3.2.2.3, 3.2.2.8
   Cytidine + H2O => Cytosine + D-Ribose  (default)
   Genes: I6J27_08075

49. Cytosine deaminase (CSND), EC 3.5.4.1
   Cytosine + H2O + H+ => Ammonium + Uracil  (default)
   Genes: I6J27_02250

50. 5'-nucleotidase (dAMP) (NTD6), EC 3.1.3.5, 3.1.3.89
   DAMP + H2O => Deoxyadenosine + Phosphate  (default)

51. 5'-nucleotidase (AMP) (NTD7), EC 3.1.3.5
   AMP + H2O => Adenosine + Phosphate  (default)
   Genes: I6J27_06895

52. Adenosine hydrolase (ADNUC), EC 3.2.2.1, 3.2.2.7, 3.2.2.8
   Adenosine + H2O => Adenine + D-Ribose  (default)
   Genes: I6J27_09735

53. Adenine phosphoribosyltransferase (ADPT), EC 2.4.2.7, 2.4.2.8
   Adenine + 5-Phospho-alpha-D-ribose 1-diphosphate => AMP + Diphosphate  (default)
   Genes: I6J27_08800

54. Nucleoside-triphosphatase (ATP) (NTP1), EC 3.6.1.15, 3.6.1.3, 3.6.1.5, 3.6.1.8, 3.6.3.1, 3.6.3.10, 3.6.3.11, 3.6.3.12, 3.6.3.14, 3.6.3.15, 3.6.3.16, 3.6.3.17, 3.6.3.18, 3.6.3.19, 3.6.3.2, 3.6.3.20, 3.6.3.21, 3.6.3.22, 3.6.3.23, 3.6.3.24, 3.6.3.25, 3.6.3.26, 3.6.3.27, 3.6.3.28, 3.6.3.29, 3.6.3.3, 3.6.3.30, 3.6.3.31, 3.6.3.32, 3.6.3.33, 3.6.3.34, 3.6.3.35, 3.6.3.36, 3.6.3.37, 3.6.3.38, 3.6.3.39, 3.6.3.4, 3.6.3.40, 3.6.3.41, 3.6.3.42, 3.6.3.43, 3.6.3.44, 3.6.3.46, 3.6.3.47, 3.6.3.48, 3.6.3.49, 3.6.3.5, 3.6.3.50, 3.6.3.51, 3.6.3.52, 3.6.3.53, 3.6.3.54, 3.6.3.6, 3.6.3.7, 3.6.3.8, 3.6.3.9, 3.6.4.1, 3.6.4.10, 3.6.4.11, 3.6.4.12, 3.6.4.13, 3.6.4.2, 3.6.4.3, 3.6.4.4, 3.6.4.5, 3.6.4.6, 3.6.4.7, 3.6.4.8, 3.6.4.9
   ATP + H2O => ADP + H+ + Phosphate  (default)
   Genes: I6J27_12565 or I6J27_04565

55. Nucleoside-triphosphatase (ITP) (NTP10), EC 3.6.1.5
   H2O + ITP => H+ + IDP + Phosphate  (default)
   Genes: I6J27_12565

56. Nucleoside-triphosphatase (GTP) (NTP3), EC 3.6.1.15, 3.6.1.5, 3.6.5.1, 3.6.5.2, 3.6.5.3, 3.6.5.4, 3.6.5.5, 3.6.5.6
   GTP + H2O => GDP + H+ + Phosphate  (default)
   Genes: I6J27_08270 or I6J27_11185 or I6J27_11270 or I6J27_11295 or I6J27_12565 or I6J27_00460 or (I6J27_00455 and I6J27_01510)

57. Nucleoside triphosphate pyrophosphorylase (xtp) (NTPP11), EC 3.6.1.-, 3.6.1.66
   H2O + XTP => H+ + Diphosphate + Xanthosine 5'-phosphate  (default)
   Genes: I6J27_05605

58. Nucleoside triphosphate pyrophosphorylase (gtp) (NTPP2), EC 3.6.1.-, 3.6.1.8, 3.6.1.9
   GTP + H2O => GMP + H+ + Diphosphate  (default)
   Genes: I6J27_11520 or I6J27_02805

59. Nucleoside triphosphate pyrophosphorylase (atp) (NTPP6), EC 3.6.1.8, 3.6.1.9
   ATP + H2O => AMP + H+ + Diphosphate  (default)
   Genes: I6J27_11520

60. Nucleoside triphosphate pyrophosphorylase (itp) (NTPP9), EC 3.6.1.-, 3.6.1.8, 3.6.1.9
   H2O + ITP => H+ + IMP + Diphosphate  (default)
   Genes: I6J27_05605

61. Ribonucleoside-diphosphate reductase (ADP) (RNDR1), EC 1.17.4.1
   ADP + Reduced thioredoxin => DADP + H2O + Oxidized thioredoxin  (default)
   Genes: I6J27_03315 or I6J27_03920 or I6J27_05520 or I6J27_06145 or I6J27_06155 or (I6J27_05525 and I6J27_05535) or (I6J27_05525 and I6J27_06145)

62. Nucleoside-diphosphate kinase (ATP:dADP) (NDPK8), EC 2.7.4.6
   ATP + DADP <=> ADP + DATP  (default)
   Genes: I6J27_06250

63. Ribonucleoside-diphosphate reductase (GDP) (RNDR2), EC 1.17.4.1
   GDP + Reduced thioredoxin => DGDP + H2O + Oxidized thioredoxin  (default)
   Genes: I6J27_03315 or I6J27_03920 or I6J27_05520 or I6J27_06155 or (I6J27_05525 and I6J27_05535) or (I6J27_05525 and I6J27_06145)

64. Ribonucleoside-diphosphate reductase (UDP) (RNDR4), EC 1.17.4.1
   Reduced thioredoxin + UDP => DUDP + H2O + Oxidized thioredoxin  (default)
   Genes: I6J27_03315 or I6J27_03920 or I6J27_05520 or I6J27_06145 or I6J27_06155 or (I6J27_05525 and I6J27_05535) or (I6J27_05525 and I6J27_06145)

65. Ribonucleoside triphosphate reductase  ATP (RNTR1), EC 1.17.4.2
   ATP + Reduced thioredoxin => DATP + H2O + Oxidized thioredoxin  (default)
   Genes: I6J27_00475 or I6J27_05520

66. Ribonucleoside triphosphate reductase  GTP (RNTR2), EC 1.17.4.2
   GTP + Reduced thioredoxin => DGTP + H2O + Oxidized thioredoxin  (default)
   Genes: I6J27_00475 or I6J27_05520

67. Xanthosine hydrolase (XTSNH), EC 3.2.2.1
   H2O + Xanthosine => D-Ribose + Xanthine  (default)
   Genes: I6J27_09735

68. ATP maintenance requirement (ATPM), EC 3.6.1.15, 3.6.1.3, 3.6.1.5, 3.6.1.8, 3.6.3.1, 3.6.3.10, 3.6.3.11, 3.6.3.12, 3.6.3.14, 3.6.3.15, 3.6.3.16, 3.6.3.17, 3.6.3.18, 3.6.3.19, 3.6.3.2, 3.6.3.20, 3.6.3.21, 3.6.3.22, 3.6.3.23, 3.6.3.24, 3.6.3.25, 3.6.3.26, 3.6.3.27, 3.6.3.28, 3.6.3.29, 3.6.3.3, 3.6.3.30, 3.6.3.31, 3.6.3.32, 3.6.3.33, 3.6.3.34, 3.6.3.35, 3.6.3.36, 3.6.3.37, 3.6.3.38, 3.6.3.39, 3.6.3.4, 3.6.3.40, 3.6.3.41, 3.6.3.42, 3.6.3.43, 3.6.3.44, 3.6.3.46, 3.6.3.47, 3.6.3.48, 3.6.3.49, 3.6.3.5, 3.6.3.50, 3.6.3.51, 3.6.3.52, 3.6.3.53, 3.6.3.54, 3.6.3.6, 3.6.3.7, 3.6.3.8, 3.6.3.9, 3.6.4.1, 3.6.4.10, 3.6.4.11, 3.6.4.12, 3.6.4.13, 3.6.4.2, 3.6.4.3, 3.6.4.4, 3.6.4.5, 3.6.4.6, 3.6.4.7, 3.6.4.8, 3.6.4.9
   ATP + H2O => ADP + H+ + Phosphate  (default)

Genes: I6J27_00235, I6J27_09735, I6J27_08800, I6J27_05185, I6J27_04685, I6J27_02250, I6J27_07040, I6J27_08075, I6J27_09255, I6J27_04460, I6J27_09950, I6J27_12615, I6J27_08610, I6J27_11520, I6J27_02820, I6J27_13750, I6J27_02685, I6J27_04925, I6J27_10265, I6J27_13765, I6J27_13770, I6J27_06250, I6J27_03130, I6J27_06895, I6J27_12565, I6J27_04565, I6J27_08270, I6J27_11185, I6J27_11270, I6J27_11295, I6J27_00460, I6J27_00455, I6J27_01510, I6J27_05600, I6J27_05605, I6J27_02805, I6J27_10070, I6J27_13260, I6J27_06715, I6J27_03315, I6J27_03920, I6J27_05520, I6J27_06145, I6J27_06155, I6J27_05525, I6J27_05535, I6J27_00475, I6J27_12110, I6J27_08120, I6J27_07895, I6J27_09985, I6J27_13355